Gene cluster studied by experiment.
Organism: Escherichia coli
Genome: AB811614, 1-19104
Loci: BAQ00839.1-BAQ00853.1
Evidence: NMR, sugar utilization assay
PMID: 27058293

Genes in order:

wcaM, 1-901 (+)
gne, 1059-2054 (+)
galF, 2297-3190 (+)
galF, 6722-7777 (+)
galF, 8301-8693 (+)
wzx, 8695-9927 (+)
wzx, 9927-10655 (+)
wzy, 10658-11791 (+): CAZyme, GT2_Glycos_transf_2 + GT2
wzy, 11778-12668 (+)
wzy, 12665-13732 (+)
wzy, 13704-14540 (+)
gnd, 14655-16061 (+)
ugd, 16310-17476 (+)
wzz, 17566-18600 (+)
hisI, 18772-19104 (-)

Name of this entry: O-antigen biosynthesis locus of Escherichia coli (PUL0183).